RHEA:82259: (E)-4-coumarate + reduced [NADPH--hemoprotein reductase] + O2 = (E)-caffeate + oxidized [NADPH--hemoprotein reductase] + H2O + H(+)

Left side:
- (E)-4-coumarate [trans-4-coumarate]: CHEBI:12876; formula C9H7O3, charge -1; SMILES O=C([O-])/C=C/c1ccc(O)cc1
- reduced [NADPH--hemoprotein reductase]: GENERIC:11964; reactive part FMNH2 (CHEBI:57618)
- O2 [dioxygen]: CHEBI:15379; formula O2, charge 0; SMILES O=O
Right side:
- (E)-caffeate [trans-caffeate]: CHEBI:57770; formula C9H7O4, charge -1; SMILES O=C([O-])/C=C/c1ccc(O)c(O)c1
- oxidized [NADPH--hemoprotein reductase]: GENERIC:11965; reactive part FMN (CHEBI:58210)
- H2O [water]: CHEBI:15377; formula H2O, charge 0; SMILES O
- H(+) [hydron]: CHEBI:15378; formula H, charge 1; SMILES [H+]
Reaction SMILES (left to right): O=C([O-])/C=C/C1=CC=C(O)C=C1.CC1=C(C)C=C2C(=C1)NC1=C(NC(=O)NC1=O)N2C[C@H](O)[C@H](O)[C@H](O)COP(=O)([O-])[O-].O=O>>O=C([O-])/C=C/C1=CC(O)=C(O)C=C1.CC1=C(C)C=C2C(=C1)/N=C1/C(=O)[N-]C(=O)N=C1N2C[C@H](O)[C@H](O)[C@H](O)COP(=O)([O-])[O-].[H]O[H].[H+]
Status: approved, chemically balanced.
Cross-references: MetaCyc RXN-1103; KEGG R07826

Literature: PMID:11967091
